Hydrogen Peroxide
Cavia porcellus, Comparative Toxicogenomics Database, MeSH D006861

Interactions in context:
- GSTM1 protein results in decreased susceptibility to Hydrogen Peroxide (PMID 10661898)
- [SOD2 protein results in increased metabolism of Superoxides] which results in increased chemical synthesis of Hydrogen Peroxide (PMID 3016093)
